Polychlorinated Dibenzodioxins
Gadus morhua, Comparative Toxicogenomics Database, MeSH D000072317

Polychlorinated Dibenzodioxins results in increased expression of mRNA:
- CYP1A (PMID 20067845)

Polychlorinated Dibenzodioxins results in decreased expression of mRNA:
- HMOX1 (PMID 20067845)
